coagulation factor III, tissue factor
Class: enzyme
Family: Blood coagulation components
Genes: human F3; mouse F3; rat F3

Ligands:
Approved drug: tisotumab vedotin (antibody, binding; human; PMID 24371232)